The main cellular mechanisms of chemioresistance
Mechanism of Cell Adaptation. Valentina Fodale, et al. Cancer J. ;17(2):89-95. PMC5558433, F1

Schematic representation of the main cellular mechanisms of chemioresistance. Efficacy of anticancer drugs is driven by multiple factors that go from alteration of drug processing to the regulation of the main pathway involved in cell survival and proliferation. During drug processing, different conditions favor alteration in drug uptake and export. Genetic variants of enzymes involved in drug processing reduce activation or enhance inactivation. Genetic mutations affect drug target genes causing modifications in drug-target interaction. Cancer cells respond to stress conditions by activating feedback pathway that keep them alive, such as enhanced proliferation signal (by epidermal growth factor receptor and mitogen-activated protein kinase/ extracellular single-regulated kinase pathway), deranged DNA repair mechanisms, and inhibition of apoptosis. All of these are mechanisms that counteract drugs’ action, making the cell resistant to them.
